ZDB-PUB-151231-7
GO-CAM causal activity model. Organism: Danio rerio.

Activities in causal order:
1. activity of dtx1 [PMID 26714454]
   is causally upstream of, negative effect (-) Notch signaling pathway [PMID 26714454]
2. Notch signaling pathway
   is causally upstream of or within step 3 (regulation of transcription by RNA polymerase II) [PMID 26714454]
3. regulation of transcription by RNA polymerase II
   input: her8a [PMID 26714454]
   is causally upstream of step 4 (her8a DNA-binding transcription factor activity, RNA polymerase II-specific) [PMID 26714454]
4. DNA-binding transcription factor activity, RNA polymerase II-specific, enabled by her8a [PMID 26714454]
   input: dtx1 [PMID 26714454]
   occurs in: chromatin [PMID 26714454]
   part of: negative regulation of transcription by RNA polymerase II (input dtx1) [PMID 26714454]
   directly negatively regulates (-) step 5 (dtx1 activity) [PMID 26714454]
5. activity of dtx1 [PMID 26714454]
   is causally upstream of or within glial cell differentiation [PMID 26714454]
6. Notch signaling pathway
   is causally upstream of or within step 7 (regulation of transcription by RNA polymerase II) [PMID 26714454]
7. regulation of transcription by RNA polymerase II
   input: her8a [PMID 26714454]
   is causally upstream of step 8 (her8a DNA-binding transcription factor activity, RNA polymerase II-specific) [PMID 26714454]
8. DNA-binding transcription factor activity, RNA polymerase II-specific, enabled by her8a [PMID 26714454]
   input: dtx1 [PMID 26714454]
   occurs in: chromatin [PMID 26714454]
   part of: negative regulation of transcription by RNA polymerase II (input dtx1) [PMID 26714454]
   directly negatively regulates (-) step 9 (dtx1 activity) [PMID 26714454]
9. activity of dtx1 [PMID 26714454]
   is causally upstream of or within neuron differentiation [PMID 26714454]
10. Notch signaling pathway
   is causally upstream of or within step 11 (regulation of transcription by RNA polymerase II) [PMID 26714454]
11. regulation of transcription by RNA polymerase II
   input: her2 [PMID 26714454]
   is causally upstream of step 12 (her2 DNA-binding transcription factor activity, RNA polymerase II-specific) [PMID 26714454]
12. DNA-binding transcription factor activity, RNA polymerase II-specific, enabled by her2 [PMID 26714454]
   input: dtx1 [PMID 26714454]
   occurs in: chromatin [PMID 26714454]
   part of: negative regulation of transcription by RNA polymerase II (input dtx1) [PMID 26714454]
   directly negatively regulates (-) step 13 (dtx1 activity) [PMID 26714454]
13. activity of dtx1 [PMID 26714454]
   is causally upstream of or within glial cell differentiation [PMID 26714454]
14. Notch signaling pathway
   is causally upstream of or within step 15 (regulation of transcription by RNA polymerase II) [PMID 26714454]
15. regulation of transcription by RNA polymerase II
   input: her2 [PMID 26714454]
   is causally upstream of step 16 (her2 DNA-binding transcription factor activity, RNA polymerase II-specific) [PMID 26714454]
16. DNA-binding transcription factor activity, RNA polymerase II-specific, enabled by her2 [PMID 26714454]
   input: dtx1 [PMID 26714454]
   occurs in: chromatin [PMID 26714454]
   part of: negative regulation of transcription by RNA polymerase II (input dtx1) [PMID 26714454]
   directly negatively regulates (-) step 17 (dtx1 activity) [PMID 26714454]
17. activity of dtx1 [PMID 26714454]
   is causally upstream of or within neuron differentiation [PMID 26714454]

Gene products: dtx1, her2, her8a